Receptor: TNFRSF6B
Organism: Homo sapiens
Protein name: Tumor necrosis factor receptor superfamily member 6B

Ligands in cell-cell communication lists:
TNFSF14 (Tumor necrosis factor ligand superfamily member 14): listed by CellPhoneDB (via LIANA), CellPhoneDB v5, CellTalkDB, Cellinker (via LIANA), HPMR (via LIANA), ICELLNET (via LIANA), ICELLNET v2, LIANA consensus, LRdb, NicheNet v1, NicheNet v2, OmniPath ligrecextra, Pavlicev 2017, Qiao 2014, Ramilowski 2015, connectomeDB2020, iTALK; Signaling by Tumor necrosis factor; ligand-receptor; Cytokine: TNF; plasma membrane; secreted ligand; literature supported; stimulation; checkpoint; PMID 11239407, 11994433, 25087510, 10318773, 11390428, 21300286, 9462508, 16189514, 14697332
FASLG (Tumor necrosis factor ligand superfamily member 6): listed by CellPhoneDB v5, CellTalkDB, Cellinker (via LIANA), HPMR (via LIANA), ICELLNET (via LIANA), ICELLNET v2, LIANA consensus, LRdb, NicheNet v1, NicheNet v2, OmniPath ligrecextra, Pavlicev 2017, Qiao 2014, Ramilowski 2015, connectomeDB2020, iTALK; Signaling by Tumor necrosis factor; ligand-receptor; Cytokine: TNF; plasma membrane; secreted ligand; literature supported; stimulation; PMID 11239407, 14697332, 10318773, 11994433, 9872321, 27806260, 21300286
TNFSF15 (Tumor necrosis factor ligand superfamily member 15): listed by CellPhoneDB v5, CellTalkDB, Cellinker (via LIANA), HPMR (via LIANA), ICELLNET (via LIANA), ICELLNET v2, LIANA consensus, LRdb, NicheNet v2, OmniPath ligrecextra, Qiao 2014, Ramilowski 2015, connectomeDB2020, iTALK; Signaling by Tumor necrosis factor; ligand-receptor; Cytokine: TNF; plasma membrane; secreted ligand; literature supported; stimulation; PMID 11239407, 11911831, 21300286, 14697332
Chloride ion: listed by MetaLinksDB; metabolite binding; score 800
D-Mannose: listed by MetaLinksDB; metabolite binding; score 800
Glycerol: listed by MetaLinksDB; metabolite binding; score 800